Pathway: glycogen biosynthesis
Organism: Lactococcus lactis subsp. cremoris (strain SK11)

Class: Glycan biosynthesis

Member: Glucose-1-phosphate adenylyltransferase, gene glgC (LACR_0724), UniProt Q030T6, EC 2.7.7.27
  alpha-D-glucose 1-phosphate + ATP + H(+) = ADP-alpha-D-glucose + diphosphate [RHEA:12120]
  Evidence for the pathway: by sequence model
